Monobenzone (USP/INN)
KEGG drug D05072
Also called: Benoquin (TN)

Properties:
  Formula: C13H12O2
  Exact mass: 200.0837
  Mol weight: 200.23

Efficacy:
  Pigmentation agent

Classification:
  Anatomical Therapeutic Chemical (ATC) classification > D DERMATOLOGICALS > D11 OTHER DERMATOLOGICAL PREPARATIONS > D11A OTHER DERMATOLOGICAL PREPARATIONS > D11AX Other dermatologicals > D11AX13 Monobenzone

Comment:
  Same as: C14244
  ATC code: D11AX13

Cross-references:
  CAS: 103-16-2
  PubChem: 47206799
  ChEBI: 34380
  LigandBox: D05072
  NIKKAJI: J5.012A
